Organism: Homo sapiens

Regulation collected from pathway and interaction resources:
AR (Androgen receptor) regulates transcription of [this gene product] [HTRIdb; PMID 20610535]
E2F4 (Transcription factor E2F4) regulates transcription of [this gene product] [HTRIdb; PMID 17531812]
FOXP3 (Forkhead box protein P3) regulates transcription of [this gene product] [HTRIdb; PMID 20554955]

Intercellular roles and location: intracellular

Target: CCDC141
Identifier: Q6ZP82
Protein name: Coiled-coil domain-containing protein 141